Curated chemical-gene interactions, Comparative Toxicogenomics Database
Organism: Danio rerio

The compound results in increased expression of mRNA:
- il1b, il6, nfkb2, tnfa (PMID 37390955)

The compound results in increased activity of protein:
- gpt (PMID 37390955)

Effects on cell and tissue processes:
- the compound results in increased lipid droplet formation, in Liver (PMID 37390955)
- the compound results in increased vacuole organization, in Hepatocytes (PMID 37390955)

Compound: riddelliine (MeSH C013672)
